Operon: micL
Species: Escherichia coli K-12 MG1655
Database: RegulonDB 14.5
Location: 1958441-1958747, reverse strand
Promoter sequences: the transcription start is the capital letter

Genes in order:
1. micL (b4717): small regulatory RNA MicL

Transcription units:
- micL, from promoter micLp1 (sigma24), start 0 from micL, sequence gcactgcaaggtttatcaaaaattatggaacttattgcccatcgtgatgctccaatcattAtggccggagcaggagtccgt. Strong evidence, PMID 25030700, 30462307.
